phenylacetyl-CoA dehydrogenase
EC 1.17.5.1
Class: Oxidoreductases > Acting on CH or CH2 groups > With a quinone or similar compound as acceptor
Systematic name: phenylacetyl-CoA:quinone oxidoreductase
Also called: phenylacetyl-CoA:acceptor oxidoreductase

## Reaction
  phenylacetyl-CoA + H2O + 2 quinone = phenylglyoxylyl-CoA + 2 quinol

## Reactions in KEGG
  Phenylacetyl-CoA + H2O + 2 Quinone <=> Phenylglyoxylyl-CoA + 2 Hydroquinone (R07222)

## Substrates
  phenylacetyl-CoA; H2O; quinone

## Products
  phenylglyoxylyl-CoA; quinol

## Pathways
  Phenylalanine metabolism (map00360)
  Metabolic pathways (map01100)

## Comment
  The enzyme from Thauera aromatica is a membrane-bound molybdenum---iron---sulfur protein. The enzyme is specific for phenylacetyl-CoA as substrate. Phenylacetate, acetyl-CoA, benzoyl-CoA, propanoyl-CoA, crotonyl-CoA, succinyl-CoA and 3-hydroxybenzoyl-CoA cannot act as substrates. The oxygen atom introduced into the product, phenylglyoxylyl-CoA, is derived from water and not molecular oxygen. Duroquinone, menaquinone and 2,6-dichlorophenolindophenol (DCPIP) can act as acceptor, but the likely physiological acceptor is ubiquinone [1]. A second enzyme, EC 3.1.2.25, phenylacetyl-CoA hydrolase, converts the phenylglyoxylyl-CoA formed into phenylglyoxylate.

## Orthologs
  phenylacetyl-CoA:acceptor oxidoreductase (padB, K18361)

## History
  EC 1.17.5.1 created 2004

## References
  Rhee SK and Fuchs G. Phenylacetyl-CoA:acceptor oxidoreductase, a membrane-bound molybdenum-iron-sulfur enzyme involved in anaerobic metabolism of phenylalanine in the denitrifying bacterium Thauera aromatica. Eur J Biochem 262:507-15 (1999) PMID:10336636
  Schneider S and Fuchs G. Phenylacetyl-CoA:acceptor oxidoreductase, a new alpha-oxidizing enzyme that produces phenylglyoxylate. Assay, membrane localization, and differential production in Thauera aromatica. Arch Microbiol 169:509-16 (1998) PMID:9575237
